Pathway figure: NO regulates VfHaHK and SiliHaHK autophosphorylation activity and may ultimately influence their symbiotic relationships with their respective eukaryotic hosts
Paper: NITRIC OXIDE REGULATION OF H-NOX SIGNALING PATHWAYS IN BACTERIA. Lisa-Marie Nisbett, et al. Biochemistry. ;55(35):4873-4884. PMC5152592, F5
Text mining of the figure suggests these Homo sapiens genes: DAG1, SGCZ, SGCA, SNTG2, SNTA1, WDTC1, DTNA, SNTB1, DTNB, DMD, SNTG1, SGCE, STAB2, SGCB, SGCD, UTRN, SSPN, NOS1

Caption: NO regulates VfHaHK and SiliHaHK autophosphorylation activity and may ultimately influence their symbiotic relationships with their respective eukaryotic hosts. (A) In V. fischeri, Fe(II)-NO bound H-NOX may inhibit VfHaHK autophosphorylation activity which not only leads to a change in phosphate flow in the predicted signaling network but also influences its symbiosis with Euprymna scolopes, the Hawaiian bobtail squid. (B) In Silicibacter sp. TrichCH4B, SiliHaHK autophosphorylation activity and phosphate flow within the pathway remain unchanged in the absence and presence of Fe(II) and Fe(II)-CO bound SiliH-NOX. NO bound SiliH-NOX has been shown to decrease SiliHaHK autophosphorylation activity while increasing SiliHaHK phosphatase activity. This causes a decrease in phosphate flow within the SiliHaHK signaling pathway leading to increased biofilm formation, and influences Silicibacter sp. TrichCH4B symbiosis with Trichodesmium erythraeum, an algal symbiont.
